Pathway figure: Cell model for anion and liquid secretion by submucosal gland cells
Paper: FLUID SECRETION BY SUBMUCOSAL GLANDS OF THE TRACHEOBRONCHIAL AIRWAYS. Stephen T. Ballard, et al. Respir Physiol Neurobiol. ;159(3):271-277. PMC2753881, F2

Caption: Cell model for anion and liquid secretion by submucosal gland cells. Anion secretion is generally attributed to serous cells. Cl− is the dominant anion that is secreted and it enters the cell across the basolateral membrane through the Na+-K+-2Cl− cotransporter (NKCC) and exits across the apical membrane through anion channels. CFTR mediates secretion induced by VIP and forskolin whereas an alternate anion channel, perhaps a Ca+2-activated anion channel, likely participates in the secretion induced by muscarinic agonists. HCO3− secretion is mediated through two potential pathways. HCO3− generated intracellularly results from the actions of carbonic anhydrase, which catalyzes the synthesis of HCO3− and H+ from CO2 and H2O. Removal of H+ from the cytoplasm by Na+/H+ exchange (NHE) results in the net synthesis of intracellular HCO3− that exits the cell through apical membrane anions channels. This pathway is induced by both forskolin and muscarinic agonists. It is likely that forskolin also induces transepithelial HCO3− secretion where HCO3− enters cells across the basolateral membrane via a Na+-nHCO3− cotransporter (NBC) and exits across the apical membrane through anion channels. The mechanisms for forskolin- and VIP-induced secretion are probably very similar and require CFTR. Transepithelial secretion of anions creates an electrical gradient for cations (mostly Na+) to follow through the paracellular pathway and the resultant osmotic gradient pulls water across the barrier. For convenience, water is shown moving through the paracellular pathway, but, due to the presence of AQP5 in the apical membrane, a significant fraction of water movement is transcellular. See text for details.
